Protoporphyrin-IX biosynthesis in Synechococcus elongatus (strain ATCC 33912 / PCC 7942 / FACHB-805) (Anacystis nidulans R2)

Class: Porphyrin-containing compound metabolism

Sub-pathway: 5-aminolevulinate from L-glutamyl-tRNA(Glu)
Step 1 of 2: Glutamyl-tRNA reductase, gene hemA (Synpcc7942_0504), UniProt Q31QY3, EC 1.2.1.70
  (S)-4-amino-5-oxopentanoate + tRNA(Glu) + NADP(+) = L-glutamyl-tRNA(Glu) + NADPH + H(+) [RHEA:12344]
  Function: Catalyzes the NADPH-dependent reduction of glutamyl-tRNA(Glu) to glutamate 1-semialdehyde (GSA).
  Evidence for the pathway: by sequence model
Step 2 of 2: Glutamate-1-semialdehyde 2,1-aminomutase, gene hemL (Synpcc7942_0645), UniProt Q31QJ2, EC 5.4.3.8
  (S)-4-amino-5-oxopentanoate = 5-aminolevulinate [RHEA:14265]
  Cofactors: pyridoxal 5'-phosphate
  Location: Cytoplasm
  Evidence for the pathway: by sequence model

Sub-pathway: coproporphyrinogen-III from 5-aminolevulinate
Step 1 of 4: Delta-aminolevulinic acid dehydratase, gene hemB (Synpcc7942_1792), UniProt P43087, EC 4.2.1.24
  2 5-aminolevulinate = porphobilinogen + 2 H2O + H(+) [RHEA:24064]
  Cofactors: Zn(2+)
Step 2 of 4: Porphobilinogen deaminase, gene hemC (Synpcc7942_0967), UniProt Q31PM2, EC 2.5.1.61
  4 porphobilinogen + H2O = hydroxymethylbilane + 4 NH4(+) [RHEA:13185]
  Cofactors: dipyrromethane
  Evidence for the pathway: by sequence model
Step 3 of 4: Uroporphyrinogen-III synthase, gene hemD (Synpcc7942_0272), UniProt P42452, EC 4.2.1.75
  hydroxymethylbilane = uroporphyrinogen III + H2O [RHEA:18965]
  Function: Catalyzes cyclization of the linear tetrapyrrole, hydroxymethylbilane, to the macrocyclic uroporphyrinogen III.
Step 4 of 4: Uroporphyrinogen decarboxylase, gene hemE (Synpcc7942_1086), UniProt P16891, EC 4.1.1.37
  uroporphyrinogen III + 4 H(+) = coproporphyrinogen III + 4 CO2 [RHEA:19865]
  Location: Cytoplasm
  Function: Catalyzes the decarboxylation of four acetate groups of uroporphyrinogen-III to yield coproporphyrinogen-III.
  Evidence for the pathway: by sequence model
